A compound (part 2 of 2)

Reactions
- 16 ATP + Nitrogen + 4 Reduced flavodoxin + 16 H2O <=> 16 Orthophosphate + 16 this compound + 4 Oxidized flavodoxin + 2 Ammonia + Hydrogen (R05186, EC 1.19.6.1)
- n-1 ATP + (6R)-10-Formyltetrahydropteroyldiglutamate + n-1 L-Glutamate <=> n-1 this compound + n-1 Orthophosphate + 10-Formyltetrahydrofolylpolyglutamate (R05197, EC 6.3.2.17)
- Phytic acid + this compound <=> 1D-myo-Inositol 1,3,4,5,6-pentakisphosphate + ATP (R05202, EC 2.7.1.158)
- Adenosyl cobinamide + ATP <=> Adenosyl cobinamide phosphate + this compound (R05221, EC 2.7.1.156)
- Hydrogenobyrinate + 2 L-Glutamine + 2 ATP + 2 H2O <=> Hydrogenobyrinate a,c diamide + 2 Orthophosphate + 2 L-Glutamate + 2 this compound (R05224, EC 6.3.5.9)
- Adenosyl cobyrinate a,c diamide + 4 L-Glutamine + 4 ATP + 4 H2O <=> Adenosyl cobyrinate hexaamide + 4 L-Glutamate + 4 Orthophosphate + 4 this compound (R05225, EC 6.3.5.10)
- Hydrogenobyrinate a,c diamide + Cobalt ion + ATP + H2O <=> Cob(II)yrinate a,c diamide + Orthophosphate + this compound + H+ (R05227, EC 6.6.1.2)
- ADP-glucose + sn-Glycerol 3-phosphate <=> 2-(alpha-D-Glucosyl)-sn-glycerol 3-phosphate + this compound (R05328, EC 2.4.1.213)
- 2 ATP + Acetophenone + HCO3- + H2O + H+ <=> 2 this compound + 2 Orthophosphate + 3-Oxo-3-phenylpropanoate (R05453, EC 6.4.1.8)
- Acetylene + Reduced ferredoxin + 2 H+ + ATP + H2O <=> Ethylene + Oxidized ferredoxin + this compound + Orthophosphate (R05496, EC 1.18.6.1)
- ATP + di-trans,poly-cis-Undecaprenol <=> this compound + di-trans,poly-cis-Undecaprenyl phosphate (R05626, EC 2.7.1.66)
- 4-(Cytidine 5'-diphospho)-2-C-methyl-D-erythritol + ATP <=> 2-Phospho-4-(cytidine 5'-diphospho)-2-C-methyl-D-erythritol + this compound (R05634, EC 2.7.1.148)
- ATP + D-glycero-beta-D-manno-Heptose 7-phosphate <=> this compound + D-glycero-beta-D-manno-Heptose 1,7-bisphosphate (R05646, EC 2.7.1.167)
- 2-Deoxy-5-keto-D-gluconic acid + ATP <=> 2-Deoxy-5-keto-D-gluconic acid 6-phosphate + this compound (R05661, EC 2.7.1.92)
- ATP + 1-Phosphatidyl-1D-myo-inositol 4-phosphate <=> this compound + 1-Phosphatidyl-1D-myo-inositol 3,4-bisphosphate (R05795, EC 2.7.1.154)
- ATP + Phytic acid <=> this compound + 1-Diphosinositol pentakisphosphate (R05799, EC 2.7.4.24)
- ATP + D-myo-Inositol 1,4,5-trisphosphate <=> this compound + 1D-myo-Inositol 1,4,5,6-tetrakisphosphate (R05800, EC 2.7.1.151)
- ATP + 1D-myo-Inositol 1,4,5,6-tetrakisphosphate <=> this compound + 1D-myo-Inositol 1,3,4,5,6-pentakisphosphate (R05801, EC 2.7.1.151)
- ATP + 1-Phosphatidyl-1D-myo-inositol 3-phosphate <=> this compound + 1-Phosphatidyl-1D-myo-inositol 3,5-bisphosphate (R05802, EC 2.7.1.150)
- ATP + 1-Phosphatidyl-1D-myo-inositol 5-phosphate <=> this compound + 1-Phosphatidyl-D-myo-inositol 4,5-bisphosphate (R05803, EC 2.7.1.149)
- this compound + D-Glucose <=> AMP + D-Glucose 6-phosphate (R05804, EC 2.7.1.147)
- this compound + D-Fructose 6-phosphate <=> AMP + D-Fructose 1,6-bisphosphate (R05805, EC 2.7.1.146)
- ATP + Deoxynucleoside <=> this compound + Deoxynucleoside 5'-phosphate (R05806, EC 2.7.1.145)
- Cobyrinate + 2 L-Glutamine + 2 ATP + 2 H2O <=> Cob(II)yrinate a,c diamide + 2 L-Glutamate + 2 this compound + 2 Orthophosphate (R05815, EC 6.3.5.11)
- Chlorophyllide + Oxidized ferredoxin + 2 this compound + 2 Orthophosphate <=> Protochlorophyllide + Reduced ferredoxin + 2 ATP + 2 H2O (R06282, EC 1.3.7.7)
- Perillic acid + CoA + ATP <=> Perillyl-CoA + H2O + this compound + Orthophosphate (R06367, EC 6.2.1.-)
- (3R)-3-Isopropenyl-6-oxoheptanoate + CoA + ATP <=> (3R)-3-Isopropenyl-6-oxoheptanoyl-CoA + H2O + this compound + Orthophosphate (R06396, EC 6.2.1.-)
- Adenosyl cobyrinate hexaamide + D-1-Aminopropan-2-ol O-phosphate + ATP <=> Adenosyl cobinamide phosphate + this compound + Orthophosphate (R06529, EC 6.3.1.10)
- L-Threonine + ATP <=> L-Threonine O-3-phosphate + this compound (R06531, EC 2.7.1.177)
- ATP + Kanosamine <=> this compound + Kanosamine 6-phosphate (R06588, EC 2.7.1.179)
- D-Ribose 1,5-bisphosphate + ATP <=> 5-Phospho-alpha-D-ribose 1-diphosphate + this compound (R06836, EC 2.7.4.23)
- Formate + ATP + 5'-Phosphoribosylglycinamide <=> this compound + Orthophosphate + 5'-Phosphoribosyl-N-formylglycinamide (R06974, EC 6.3.1.21)
- Formate + ATP + 1-(5'-Phosphoribosyl)-5-amino-4-imidazolecarboxamide <=> this compound + Orthophosphate + 1-(5'-Phosphoribosyl)-5-formamido-4-imidazolecarboxamide (R06975, EC 6.3.4.23)
- ATP + Lombricine <=> this compound + N-Phospholombricine (R06976, EC 2.7.3.5)
- 3-Dehydro-L-gulonate + ATP <=> 3-Dehydro-L-gulonate 6-phosphate + this compound (R07127, EC 2.7.1.53)
- ATP + myo-Inositol <=> this compound + 1D-myo-Inositol 3-phosphate (R07279, EC 2.7.1.64)
- ATP + Adenosyl cobyrinate hexaamide + (R)-1-Aminopropan-2-ol <=> this compound + Orthophosphate + Adenosyl cobinamide (R07302, EC 6.3.1.10)
- ATP + Aminoimidazole ribotide + HCO3- <=> this compound + Orthophosphate + 5-Carboxyamino-1-(5-phospho-D-ribosyl)imidazole (R07404, EC 6.3.4.18)
- ATP + L-Glutamate + Putrescine <=> this compound + Orthophosphate + gamma-L-Glutamylputrescine (R07414, EC 6.3.1.11)
- 2 ATP + HCO3- + Ammonia <=> 2 this compound + Orthophosphate + Carbamoyl phosphate (R07641, EC 6.3.5.5)
- ATP + L-Amino acid + L-Amino acid <=> this compound + Orthophosphate + L-Aminoacyl-L-amino acid (R07642)
- Cyclopropanecarboxylate + CoA + ATP <=> Cyclopropanecarboxyl-CoA + this compound + Orthophosphate (R07828, EC 6.2.1.-)
- Dimethylallyl diphosphate + this compound <=> Isopentenyladenosine-5'-diphosphate + Diphosphate (R08052, EC 2.5.1.112)
- Fructoselysine + ATP <=> Fructoselysine 6-phosphate + this compound (R08124, EC 2.7.1.218)
- (10S)-Juvenile hormone III diol + ATP <=> (10S)-Juvenile hormone III diol phosphate + this compound (R08154)
- ATP + 2-Oxoglutarate + HCO3- <=> this compound + Orthophosphate + Oxalosuccinate (R08201, EC 6.4.1.7)
- 7-Mercaptoheptanoylthreonine + ATP <=> Coenzyme B + this compound (R08217, EC 2.7.1.-)
- L-Seryl-tRNA(Sec) + ATP <=> O-Phosphoseryl-tRNA(Sec) + this compound (R08223, EC 2.7.1.164)
- 5-Fluorouridine + ATP <=> 5-Fluorouridine monophosphate + this compound (R08232, EC 2.7.1.48)
- 5-Fluorodeoxyuridine + ATP <=> 5-Fluorodeoxyuridine monophosphate + this compound (R08233, EC 2.7.1.21)
- 6-Thioinosine-5'-monophosphate + ATP <=> 6-Mercaptopurine ribonucleoside 5'-diphosphate + this compound (R08241, EC 2.7.4.-)
- 6-Mercaptopurine ribonucleoside 5'-diphosphate + ATP <=> 6-Mercaptopurine ribonucleoside triphosphate + this compound (R08242, EC 2.7.4.-)
- 7-Mercaptoheptanoic acid + L-Threonine + ATP <=> 7-Mercaptoheptanoylthreonine + this compound + Orthophosphate (R08323)
- ATP + Glutathione + Spermine <=> this compound + Orthophosphate + Glutathionylspermine (R08352, EC 6.3.1.9)
- ATP + Glutathione + Glutathionylspermine <=> this compound + Orthophosphate + Bis(glutathionyl)spermine (R08353, EC 6.3.1.9)
- ATP + Glutathione + Aminopropylcadaverine <=> this compound + Orthophosphate + Glutathionylaminopropylcadaverine (R08354, EC 6.3.1.9)
- ATP + Glutathione + Glutathionylaminopropylcadaverine <=> this compound + Orthophosphate + Homotrypanothione (R08355, EC 6.3.1.9)
- ATP + Psilocin <=> this compound + Psilocybin (R08480, EC 2.7.1.222)
- this compound + D-Glucose 1-phosphate <=> Orthophosphate + ADP-glucose (R08515, EC 2.7.7.36)
- D-Glycerate + ATP <=> 2-Phospho-D-glycerate + this compound (R08572, EC 2.7.1.165)
- this compound + Sucrose <=> ADP-glucose + D-Fructose (R08676, EC 2.4.1.13)
- ATP + 1D-1-Guanidino-3-amino-1,3-dideoxy-scyllo-inositol <=> this compound + N1-Amidinostreptamine 6-phosphate (R08844, EC 2.7.1.-)
- Undecaprenyl-diphospho-N-acetylmuramoyl-(N-acetylglucosamine)-L-alanyl-gamma-D-glutamyl-L-lysyl-D-alanyl-D-alanine + L-Glutamine + ATP + H2O <=> Undecaprenyl-diphospho-N-acetylmuramoyl-(N-acetylglucosamine)-L-alanyl-D-isoglutaminyl-L-lysyl-D-alanyl-D-alanine + L-Glutamate + this compound + Orthophosphate (R08855, EC 6.3.5.-)
- ATP + L-Glutamate + Acyl-carrier protein <=> this compound + Orthophosphate + gamma-L-Glutamyl-[acp] (R08905, EC 6.2.1.39)
- ATP + L-Glutamate + 4-Aminobutyryl-[acp] <=> this compound + Orthophosphate + 4-(gamma-L-Glutamylamino)butanoyl-[acp] (R08906, EC 6.2.1.39)
- ATP + HCO3- + Butanoyl-CoA + H+ <=> this compound + Orthophosphate + (2S)-Ethylmalonyl-CoA (R08924, EC 6.4.1.3)
- ADP-glucose + D-Glucose <=> alpha,alpha-Trehalose + this compound (R08946, EC 2.4.1.245)
- ATP + N-Acetyl-D-hexosamine <=> this compound + N-Acetyl-alpha-D-hexosamine 1-phosphate (R08962, EC 2.7.1.162)
- ATP + 5-PP-InsP5 <=> this compound + 1D-myo-Inositol 1,5-bis(diphosphate) 2,3,4,6-tetrakisphosphate (R08964, EC 2.7.4.24)
- N-Acetyl-D-galactosamine + ATP <=> N-Acetyl-alpha-D-galactosamine 1-phosphate + this compound (R08967, EC 2.7.1.157, 2.7.1.162)
- N-Acetyl-D-glucosamine + ATP <=> N-Acetyl-alpha-D-glucosamine 1-phosphate + this compound (R08968, EC 2.7.1.162, 2.7.1.-)
- Chlorophyllide + 2 Reduced ferredoxin + ATP + H2O + 2 H+ <=> 3-Vinylbacteriochlorophyllide a + 2 Oxidized ferredoxin + this compound + Orthophosphate (R09053, EC 1.3.7.15)
- 3-Hydroxyethylchlorophyllide a + 2 Reduced ferredoxin + ATP + H2O + 2 H+ <=> 3-Hydroxyethylbacteriochlorophyllide a + 2 Oxidized ferredoxin + this compound + Orthophosphate (R09060, EC 1.3.7.15)
- beta-D-Fructose 6-phosphate + this compound <=> beta-D-Fructose 1,6-bisphosphate + AMP (R09084, EC 2.7.1.146)
- alpha-D-Glucose + this compound <=> alpha-D-Glucose 6-phosphate + AMP (R09085, EC 2.7.1.147)
- beta-D-Glucose + this compound <=> beta-D-Glucose 6-phosphate + AMP (R09086, EC 2.7.1.147)
- ATP + Phytic acid <=> this compound + 5-PP-InsP5 (R09087, EC 2.7.4.21)
- ATP + (R)-Pantoate <=> this compound + (R)-4-Phosphopantoate (R09378, EC 2.7.1.169)
- ATP + Coenzyme F420 + L-Glutamate <=> this compound + Coenzyme F420-3 + Orthophosphate (R09401, EC 6.3.2.32)
- D-Alanine + (R)-Lactate + ATP <=> D-Alanyl-(R)-lactate + this compound + Orthophosphate (R09588, EC 6.1.2.1)
- ATP + D-Aspartate + [beta-GlcNAc-(1->4)-Mur2Ac(oyl-L-Ala-gamma-D-Glu-L-Lys-D-Ala-D-Ala)]n <=> [beta-GlcNAc-(1->4)-Mur2Ac(oyl-L-Ala-gamma-D-Glu-6-N-(beta-D-Asp)-L-Lys-D-Ala-D-Ala)]n + this compound + Orthophosphate (R09590, EC 6.3.1.12)
- ATP + [L-Asp(4-L-Arg)]n + L-Aspartate <=> this compound + Orthophosphate + [L-Asp(4-L-Arg)]n-L-Asp (R09592, EC 6.3.2.29)
- ATP + [L-Asp(4-L-Arg)]n-L-Asp + L-Arginine <=> this compound + Orthophosphate + [L-Asp(4-L-Arg)]n+1 (R09593, EC 6.3.2.30)
- ATP + 5,6,7,8-Tetrahydromethanopterin + L-Glutamate <=> this compound + Orthophosphate + Tetrahydrosarcinapterin (R09594, EC 6.3.2.33)
- D-Alanine + D-Serine + ATP <=> D-Alanyl-D-serine + this compound + Orthophosphate (R09595, EC 6.3.2.35)
- ATP + UDP-N-acetylmuramoyl-L-alanyl-D-glutamate + D-Lysine <=> this compound + Orthophosphate + N6-(UDP-N-acetyl-alpha-D-muramoyl-L-alanyl-gamma-D-glutamyl)-D-lysine (R09596, EC 6.3.2.37)
- Cobyrinate + L-Glutamine + ATP + H2O <=> Cobyrinate c-monamide + L-Glutamate + this compound + Orthophosphate (R09598, EC 6.3.5.11)
- Cobyrinate c-monamide + L-Glutamine + ATP + H2O <=> Cob(II)yrinate a,c diamide + L-Glutamate + this compound + Orthophosphate (R09599, EC 6.3.5.11)
- ATP + 1,6-Anhydro-N-acetyl-beta-muramate + H2O <=> this compound + N-Acetyl-beta-muramate 6-phosphate (R09640, EC 2.7.1.170)
- ADP-glucose + D-Glycerate <=> 2-O-(alpha-D-Glucopyranosyl)-D-glycerate + this compound (R09665, EC 2.4.1.268)
- ATP + Hygromycin B <=> this compound + 4-O-Phosphohygromycin B (R09729, EC 2.7.1.163)
- 3-Deoxy-D-manno-octulosonyl-lipid IV(A) + ATP <=> 4-O-Phospho-alpha-Kdo-(2->6)-lipid IVA + this compound (R09767, EC 2.7.1.166)
- D-glycero-alpha-D-manno-Heptose 7-phosphate + ATP <=> D-glycero-alpha-D-manno-Heptose 1,7-bisphosphate + this compound (R09770, EC 2.7.1.168)
- L-2-Aminoadipate + alpha-Aminoadipate carrier protein LysW + ATP <=> LysW-gamma-L-alpha-aminoadipate + this compound + Orthophosphate (R09775, EC 6.3.2.43)
- LysW-gamma-L-alpha-aminoadipate + ATP <=> LysW-gamma-L-alpha-aminoadipyl 6-phosphate + this compound (R09776, EC 2.7.2.17)
- Bis(5'-adenosyl) pentaphosphate + H2O <=> ATP + this compound (R09880, EC 3.6.1.61)
- ATP + Maltose <=> this compound + alpha-Maltose 1-phosphate (R09945, EC 2.7.1.175)
- ATP + UDP-N-acetyl-alpha-D-glucosamine <=> this compound + UDP-N-acetyl-alpha-D-glucosamine 3'-phosphate (R09946, EC 2.7.1.176)
- 2 ATP + Ammonia + 7-Carboxy-7-carbaguanine <=> 2 AMP + 2 Diphosphate + 7-Cyano-7-carbaguanine (R09978, EC 6.3.4.20)
- 2 ATP + D-myo-Inositol 1,4,5-trisphosphate <=> 2 this compound + 1D-myo-Inositol 1,3,4,5,6-pentakisphosphate (R10065, EC 2.7.1.151)
- ATP + Isopentenyl phosphate <=> this compound + Isopentenyl diphosphate (R10093, EC 2.7.4.26)
- this compound + (6S)-6beta-Hydroxy-1,4,5,6-tetrahydronicotinamide-adenine dinucleotide <=> AMP + Orthophosphate + NADH (R10267, EC 4.2.1.136)
- this compound + (6S)-6beta-Hydroxy-1,4,5,6-tetrahydronicotinamide-adenine dinucleotide phosphate <=> AMP + Orthophosphate + NADPH (R10268, EC 4.2.1.136)
- ATP + (6S)-6beta-Hydroxy-1,4,5,6-tetrahydronicotinamide-adenine dinucleotide phosphate <=> this compound + Orthophosphate + NADPH (R10288, EC 4.2.1.93)
- O-Ureido-D-serine + ATP + H2O <=> Cycloserine + CO2 + Ammonia + this compound + Orthophosphate (R10470, EC 6.3.3.5)
- ATP + H2O + Tungstate <=> this compound + Orthophosphate + Tungstate (R10531, EC 7.3.2.6)
- ATP + 1-Diphosinositol pentakisphosphate <=> this compound + 1D-myo-Inositol 1,5-bis(diphosphate) 2,3,4,6-tetrakisphosphate (R10548, EC 2.7.4.21)
- (R)-5-Phosphomevalonate + ATP <=> Isopentenyl phosphate + this compound + Orthophosphate + CO2 (R10561, EC 4.1.1.99)
- ATP + alpha-D-Man-(1->2)-alpha-D-Man-(1->2)-[alpha-D-Man-(1->3)-alpha-D-Man-(1->3)-alpha-D-Man-(1->2)-alpha-D-Man-(1->2)]n-alpha-D-Man-(1->3)-alpha-D-Man-(1->3)-alpha-D-Man-(1->3)-alpha-D-GlcNAc-diphospho-ditrans,octacis-undecaprenol <=> this compound + 3-O-Phospho-alpha-D-Man-(1->2)-alpha-D-Man-(1->2)-[alpha-D-Man-(1->3)-alpha-D-Man-(1->3)-alpha-D-Man-(1->2)-alpha-D-Man-(1->2)]n-alpha-D-Man-(1->3)-alpha-D-Man-(1->3)-alpha-D-Man-(1->3)-alpha-D-GlcNAc-diphospho-ditrans,octacis-undecaprenol (R10657, EC 2.7.1.181)
- ATP + Citrate + L-Glutamate <=> this compound + Orthophosphate + beta-Citryl-L-glutamate (R10677, EC 6.3.1.17)
- ATP + N-Acetyl-L-aspartate + L-Glutamate <=> this compound + Orthophosphate + N-Acetylaspartylglutamate (R10678, EC 6.3.2.41, 6.3.2.42)
- 2 ATP + N-Acetyl-L-aspartate + 2 L-Glutamate <=> 2 this compound + 2 Orthophosphate + N-Acetylaspartylglutamylglutamate (R10679, EC 6.3.2.42)
- ATP + N-Acetylaspartylglutamate + L-Glutamate <=> this compound + Orthophosphate + N-Acetylaspartylglutamylglutamate (R10693, EC 6.3.2.42)
- 4-Hydroxybutanoic acid + ATP + CoA <=> 4-Hydroxybutyryl-CoA + this compound + Orthophosphate (R10758, EC 6.2.1.56)
- ATP + L-Glutamate + Aniline <=> this compound + Orthophosphate + N5-Phenyl-L-glutamine (R10772, EC 6.3.1.18)
- (R)-Mevalonate + ATP <=> (R)-Mevalonate 3-phosphate + this compound (R10779, EC 2.7.1.185)
- (R)-Mevalonate 3-phosphate + ATP <=> (R)-Mevalonate 3,5-bisphosphate + this compound (R10780, EC 2.7.1.186)
- ATP + (R)-Pantoate + beta-Alanine <=> this compound + Orthophosphate + Pantothenate (R10821, EC 6.3.2.44)
- this compound + DNA(n) + 5'-Phospho-DNA(m) <=> AMP + Orthophosphate + DNA(n+m) (R10822, EC 6.5.1.7)
- ATP + Tabtoxinine-beta-lactam + L-Threonine <=> this compound + Orthophosphate + Tabtoxin (R10892, EC 6.3.2.-)
- ATP + UDP-N-acetylmuramate + L-Alanyl-gamma-D-glutamyl-meso-2,6-diaminoheptanedioate <=> this compound + Orthophosphate + UDP-N-acetylmuramoyl-L-alanyl-gamma-D-glutamyl-meso-2,6-diaminopimelate (R10901, EC 6.3.2.45)
- ATP + Tyramine + L-Glutamate <=> this compound + Orthophosphate + gamma-Glutamyltyramine (R10902, EC 6.3.4.24)
- L-Glutamate + alpha-Aminoadipate carrier protein LysW + ATP <=> LysW-L-glutamate + this compound + Orthophosphate (R10929, EC 6.3.2.60, 6.3.2.-)
- LysW-L-glutamate + ATP <=> LysW-L-glutamyl 5-phosphate + this compound (R10930, EC 2.7.2.19, 2.7.2.-)
- ATP + N(beta)-Epoxysuccinamoyl-DAP + L-Valine <=> this compound + Orthophosphate + N(beta)-Epoxysuccinamoyl-DAP-Val (R10941, EC 6.3.2.47)
- ATP + 3-{[(2E)-4-Amino-4-oxobut-2-enoyl]amino}-L-alanine + L-Valine <=> this compound + Orthophosphate + Dapdiamide A (R10942, EC 6.3.2.47)
- ATP + 3-{[(2E)-4-Amino-4-oxobut-2-enoyl]amino}-L-alanine + L-Isoleucine <=> this compound + Orthophosphate + Dapdiamide B (R10943, EC 6.3.2.47)
- ATP + 3-{[(2E)-4-Amino-4-oxobut-2-enoyl]amino}-L-alanine + L-Leucine <=> this compound + Orthophosphate + Dapdiamide C (R10944, EC 6.3.2.47)
- ATP + HCO3- <=> this compound + Carboxyphosphate (R10948, EC 6.3.5.5)
- ATP + 1-Phosphatidyl-D-myo-inositol <=> this compound + 1-Phosphatidyl-1D-myo-inositol 5-phosphate (R10951, EC 2.7.1.150)
- ATP + 1D-myo-Inositol 1,3,4,5-tetrakisphosphate <=> this compound + 1D-myo-Inositol 1,3,4,5,6-pentakisphosphate (R10953, EC 2.7.1.151)
- ATP + 6-Deoxy-6-sulfo-D-fructose <=> this compound + 6-Deoxy-6-sulfo-D-fructose 1-phosphate (R10970, EC 2.7.1.184)
- ATP + L-Glutamate + (S)-2-Aminobutanoate <=> this compound + Orthophosphate + gamma-L-Glutamyl-L-2-aminobutyrate (R10993, EC 6.3.2.2)
- ATP + gamma-L-Glutamyl-L-2-aminobutyrate + Glycine <=> this compound + Orthophosphate + Ophthalmate (R10994, EC 6.3.2.3)
- N-Acetylmuramate + ATP <=> N-Acetylmuramic acid alpha-1-phosphate + this compound (R11024, EC 2.7.1.221)
- [5-(Aminomethyl)furan-3-yl]methyl phosphate + ATP <=> [5-(Aminomethyl)furan-3-yl]methyl diphosphate + this compound (R11039, EC 2.7.4.31)
- L-Anticapsin + L-Alanine + ATP <=> Bacilysin + Orthophosphate + this compound (R11064, EC 6.3.2.49)
- ATP + L-Arginine + L-Amino acid <=> this compound + Orthophosphate + L-Arginyl-L-amino acid (R11085, EC 6.3.2.48)
- ATP + Protein-L-arginine <=> this compound + Protein N(omega)-phospho-L-arginine (R11090, EC 2.7.14.1)
- ATP + (S)-4,5-Dihydroxypentane-2,3-dione <=> this compound + (4S)-4-Hydroxy-5-phosphooxypentane-2,3-dione (R11183, EC 2.7.1.189)
- ATP + Acarbose <=> this compound + Acarbose 7IV-phosphate (R11184, EC 2.7.1.187)
- ATP + 2-epi-5-epi-Valiolone <=> this compound + 2-epi-5-epi-Valiolone 7-phosphate (R11185, EC 2.7.1.188)
- ATP + Prokaryotic ubiquitin-like protein + Protein lysine <=> this compound + Orthophosphate + Pupylated protein (R11207, EC 6.3.1.19)
- Valienone + ATP <=> Valienone 7-phosphate + this compound (R11234, EC 2.7.1.214)
- Thiamin diphosphate + this compound <=> Thiamin triphosphate + AMP (R11319, EC 2.7.4.3)
- ATP + 3-O-[N-Acetyl-beta-D-galactosaminyl-(1->3)-N-acetyl-beta-D-glucosaminyl-(1->4)-alpha-D-mannosyl]-L-threonyl-[protein] <=> this compound + 3-O-[N-Acetyl-beta-D-galactosaminyl-(1->3)-N-acetyl-beta-D-glucosaminyl-(1->4)-alpha-D-(6-phospho)mannosyl]-L-threonyl-[protein] (R11400, EC 2.7.1.183)
- ATP + Validone <=> this compound + Validone 7-phosphate (R11406, EC 2.7.1.214)
- ATP + L-Erythrulose <=> this compound + Erythrulose 1-phosphate (R11460, EC 2.7.1.209)
- ATP + D-Erythrulose <=> this compound + D-Erythrulose 4-phosphate (R11461, EC 2.7.1.210)
- ADP-glucose + D-Glucose 1-phosphate <=> this compound + alpha-Maltose 1-phosphate (R11530, EC 2.4.1.342)
- Bacteriochlorophyllide g + 2 Oxidized ferredoxin + this compound + Orthophosphate <=> Divinyl chlorophyllide a + 2 Reduced ferredoxin + ATP + H2O + 2 H+ (R11531, EC 1.3.7.14)
- this compound + alpha-D-Ribose 1-phosphate <=> AMP + D-Ribose 1,5-bisphosphate (R11535, EC 2.7.1.212)
- ATP + Erythritol <=> this compound + D-Erythritol 1-phosphate (R11536, EC 2.7.1.215)
- Nickel-sirohydrochlorin + 2 ATP + 2 L-Glutamine + 2 H2O <=> Nickel-sirohydrochlorin a,c-diamide + 2 this compound + 2 L-Glutamate + 2 Orthophosphate (R11627, EC 6.3.5.12)
- ATP + Nickel-sirohydrochlorin a,c-diamide + 3 Reduced acceptor + H2O <=> this compound + Orthophosphate + 15,17(3)-Seco-F430-17(3)-acid + 3 Acceptor (R11628, EC 6.3.3.7)
- 15,17(3)-Seco-F430-17(3)-acid + ATP <=> Coenzyme F430 + this compound + Orthophosphate (R11629, EC 6.4.1.9)
- 4-Methoxy-2,2'-bipyrrole-5-carbaldehyde + 2-Methyl-3-n-amyl-pyrrole + ATP <=> Prodigiosin + this compound + Orthophosphate (R11662)
- 4-Methoxy-2,2'-bipyrrole-5-carbaldehyde + 2-Undecylpyrrole + ATP <=> Undecylprodigiosin + this compound + Orthophosphate (R11673)
- ATP + 3-Dehydro-L-erythronate <=> this compound + 3-Dehydro-4-phospho-L-erythronate (R11706, EC 2.7.1.217)
- ATP + 3-Dehydro-L-threonate <=> this compound + 3-Dehydro-4-phospho-D-erythronate (R11707, EC 2.7.1.217)
- ADP-glucose + D-Glucose 6-phosphate <=> this compound + alpha,alpha'-Trehalose 6-phosphate (R11783, EC 2.4.1.347)
- ATP + D-Threonate <=> this compound + 4-Phospho-D-threonate (R11784, EC 2.7.1.219)
- ATP + D-Erythronate <=> this compound + 4-Phospho-D-erythronate (R11803, EC 2.7.1.220)
- ATP + 5-Fluorouridine monophosphate <=> this compound + 5-Fluorouridine diphosphate (R11891, EC 2.7.4.14)
- ATP + 5-Fluorodeoxyuridine monophosphate <=> this compound + 5-Fluorodeoxyuridine diphosphate (R11892, EC 2.7.4.14)
- ATP + 5-Fluorouridine diphosphate <=> this compound + 5-Fluorouridine triphosphate (R11894, EC 2.7.4.6)
- ATP + 5-Fluorodeoxyuridine diphosphate <=> this compound + 5-Fluorodeoxyuridine triphosphate (R11895, EC 2.7.4.6)
- ATP + 4-Hydroxytryptamine <=> this compound + Norbaeocystin (R11933, EC 2.7.1.222)
- 12 Reduced ferredoxin + 12 H+ + Nitrogen + 40 ATP + 40 H2O <=> 12 Oxidized ferredoxin + 3 Hydrogen + 2 Ammonia + 40 this compound + 40 Orthophosphate (R12084, EC 1.18.6.2)
- ATP + 5-Amino-1-(beta-D-ribosyl)imidazole <=> this compound + Aminoimidazole ribotide (R12245, EC 2.7.1.223)
- ATP + Cytidine 5'-diphosphoramidate <=> this compound + Cytidine 3'-phospho-5'-diphosphoramidate (R12246, EC 2.7.1.224)
- ATP + UDP-N-acetylmuramoyl-L-alanine + L-Glutamate <=> this compound + Orthophosphate + UDP-N-acetyl-alpha-D-muramoyl-L-alanyl-L-glutamate (R12272, EC 6.3.2.53)
- ATP + Undecaprenyl-diphospho-N-acetylmuramoyl-(N-acetylglucosamine)-L-alanyl-gamma-D-glutamyl-L-lysyl-D-alanyl-D-alanine <=> this compound + beta-D-GlcNAc-(1->4)-Mur2Ac(oyl-L-Ala-gamma-D-O-P-Glu-L-Lys-D-Ala-D-Ala)-diphospho-ditrans,octacis-undecaprenol (R12330, EC 6.3.5.13)
- this compound + L-Serine <=> AMP + O-Phospho-L-serine (R12342, EC 2.7.1.226)
- ATP + L-Serine <=> this compound + O-Phospho-L-serine (R12344, EC 2.7.1.225)
- ATP + Amicoumacin A <=> this compound + Amicoumacin A 2-phosphate (R12530, EC 2.7.1.230)
- this compound + D-Glucosamine <=> AMP + D-Glucosamine 6-phosphate (R12594, EC 2.7.1.147)
- ATP + 3-Oxoisoapionate <=> this compound + 3-Oxoisoapionate 4-phosphate (R12616, EC 2.7.1.231)
- this compound + Polyphosphate <=> AMP + Polyphosphate (R12633, EC 2.7.4.33)
- ATP + D-Ribulose <=> this compound + D-Ribulose 1-phosphate (R12695, EC 2.7.1.51)
- ATP + Levoglucosan + H2O <=> this compound + D-Glucose 6-phosphate (R12746, EC 2.7.1.232)
- ATP + 1,6-Anhydro-N-acetyl-beta-muramate + H2O <=> this compound + N-Acetylmuramic acid 6-phosphate (R12755, EC 2.7.1.170)
- ATP + dGMP + L-Aspartate <=> this compound + Orthophosphate + N6-Succino-2-amino-2'-deoxyadenylate (R12786, EC 6.3.4.25)
- ATP + Apulose <=> this compound + Apulose 4-phosphate (R12792, EC 2.7.1.233)
- ATP + Fatty acid <=> this compound + Acyl phosphate (R12793, EC 2.7.2.18)
- ATP + D-Arabinose <=> this compound + alpha-D-Arabinopyranose 1-phosphate (R12824, EC 2.7.1.-)
- dZMP + ATP <=> dZDP + this compound (R12852, EC 2.7.4.8)
- dZDP + ATP <=> dZTP + this compound (R12853, EC 2.7.4.6)
- Prenol + ATP <=> Dimethylallyl phosphate + this compound (R12897, EC 2.7.1.-)
- 8-Amino-7-(carboxyamino)nonanoate + ATP <=> Dethiobiotin + this compound + Orthophosphate (R12934, EC 6.3.3.3)
- ATP + D-Tagatopyranose 1-phosphate <=> this compound + D-Tagatose 1,6-bisphosphate (R12940, EC 2.7.1.234)
- ATP + G13205 <=> this compound + G13206 (R12951, EC 2.7.1.235)
- ATP + NAD+ <=> this compound + 3'-NADP+ (R12980, EC 2.7.1.236)
- ADP-L-glycero-beta-D-manno-heptose + G00651 <=> this compound + G06499 (R13003, EC 2.4.99.23)
- ADP-L-glycero-beta-D-manno-heptose + G06499 <=> this compound + G13207 (R13004, EC 2.4.99.24)
- ADP-L-glycero-beta-D-manno-heptose + G13208 <=> this compound + G13209 (R13005, EC 2.4.99.25)
- alpha-D-Ribose 1-phosphate + ATP <=> D-Ribose 1,5-bisphosphate + this compound (R13089, EC 2.7.1.239)
- ATP + [Protein]-L-serine <=> this compound + [Protein]-O-phospho-L-serine (R13188, EC 2.7.11.35, 2.7.11.38)
- ATP + [Protein]-L-threonine <=> this compound + [Protein]-O-phospho-L-threonine (R13189, EC 2.7.11.35, 2.7.11.38)
- ATP + D-Fructose 6-phosphate <=> this compound + beta-D-Fructose 2,6-bisphosphate (R13202, EC 2.7.1.105)
- ATP + D-Fructose 1-phosphate <=> this compound + D-Fructose 1,6-bisphosphate (R13203, EC 2.7.1.56)
- 9 ATP + 6 NADPH + 3 CO2 + 5 H2O + 6 H+ <=> 9 this compound + 6 NADP+ + D-Glyceraldehyde 3-phosphate + 8 Orthophosphate (R13205)
- 3 ATP + NADPH + 3 CO2 + HCO3- + NADH + 4 Reduced ferredoxin + Hydroquinone + 6 H+ <=> 3 this compound + NADP+ + Oxaloacetate + 3 Orthophosphate + NAD+ + 4 Oxidized ferredoxin + Quinone + H2O (R13206)
- 3 ATP + NADPH + 4 CO2 + NADH + 4 Reduced ferredoxin + Hydroquinone + 6 H+ <=> 2 this compound + AMP + NADP+ + Oxaloacetate + 2 Orthophosphate + Diphosphate + NAD+ + 4 Oxidized ferredoxin + Quinone (R13207)
- ATP + 2 NADPH + 2 CO2 + CoA + NADH + 2 Reduced ferredoxin + 5 H+ <=> this compound + 2 NADP+ + Acetyl-CoA + Orthophosphate + NAD+ + 2 Oxidized ferredoxin + 2 H2O (R13208)
- 5 ATP + 6 NADPH + 3 HCO3- + Quinone + 6 H+ <=> 3 this compound + 2 AMP + 6 NADP+ + Pyruvate + 3 Orthophosphate + 2 Diphosphate + Hydroquinone + H2O (R13209)
- 3 ATP + 2 NADPH + 2 CO2 + CoA + 2 Reduced ferredoxin + Hydroquinone + H2O + 4 H+ <=> this compound + 2 AMP + 2 NADP+ + Acetyl-CoA + 3 Orthophosphate + Diphosphate + 2 Oxidized ferredoxin + Quinone (R13210)
- 4 ATP + 5 NADPH + 2 HCO3- + CoA + NAD+ + 4 H+ <=> 2 this compound + 2 AMP + 5 NADP+ + Acetyl-CoA + 2 Orthophosphate + 2 Diphosphate + NADH + H2O (R13211)
- 3 ATP + NADPH + 3 CO2 + HCO3- + 2 NADH + 4 Reduced ferredoxin + 7 H+ <=> 3 this compound + NADP+ + Oxaloacetate + 3 Orthophosphate + 2 NAD+ + 4 Oxidized ferredoxin + H2O (R13222)
- ATP + Very-long-chain acyl-CoA + HCO3- <=> this compound + Orthophosphate + Very-long-chain alpha-carboxyacyl-CoA (R13256, EC 6.4.1.-)
- ATP + UDP-2-acetamido-4-amino-2,4,6-trideoxy-D-galactose + 2-Oxoglutarate <=> this compound + Orthophosphate + UDP-yelosamine (R13401, EC 6.3.2.65)
- S,S-Dimethyl-beta-propiothetin + ATP + CoA <=> Dimethyl sulfide + Propenoyl-CoA + this compound + Orthophosphate (R13453)
- ATP + N-Acetylmuramate <=> this compound + N-Acetylmuramic acid 6-phosphate (R13489, EC 2.7.1.-)
- Sulfoacetyl-CoA + this compound + Orthophosphate <=> Sulfoacetate + ATP + CoA (R13566, EC 6.2.1.-)
- 3-Sulfopropionyl-CoA + this compound + Orthophosphate <=> 3-Sulfopropionate + ATP + CoA (R13572, EC 6.2.1.-)

Pathways
- Oxidative phosphorylation (map00190)
- Photosynthesis (map00195)
- Purine metabolism (map00230)
- Zeatin biosynthesis (map00908)
- Metabolic pathways (map01100)
- Biosynthesis of secondary metabolites (map01110)
- Nucleotide metabolism (map01232)
- Biosynthesis of cofactors (map01240)
- FoxO signaling pathway (map04068)
- Neuroactive ligand-receptor interaction (map04080)
- Neuroactive ligand signaling (map04082)
- Lysosome (map04142)
- AMPK signaling pathway (map04152)
- Platelet activation (map04611)
- Thermogenesis (map04714)
- Taste transduction (map04742)
- Renin secretion (map04924)
- Parkinson disease (map05012)
- Amyotrophic lateral sclerosis (map05014)
- Pathways of neurodegeneration - multiple diseases (map05022)

Modules
- Adenine ribonucleotide biosynthesis, IMP => ADP,ATP (M00049)
- Deoxyribonucleotide biosynthesis, ADP/GDP/CDP/UDP => dATP/dGTP/dCTP/dUTP (M00053)
- F-type ATPase, prokaryotes and chloroplasts (M00157)
- F-type ATPase, eukaryotes (M00158)
- V/A-type ATPase, prokaryotes (M00159)
- V-type ATPase, eukaryotes (M00160)

Networks
- Efferocytosis (nt06535)
- Neuroactive ligand signaling (nt06544)
- Lysosome (nt06551)

Classification
- Compounds with biological roles > Nucleic acids > Nucleotides > Ribonucleotides
- Glycosides > N-glycosides

This compound is ADP.
KEGG compound C00008

Comment
- Same as: G11113

Cross-references
- CAS: 58-64-0
- PubChem: 3310
- ChEBI: 16761
- KNApSAcK: C00019353
- PDB-CCD: ADP[PDBj]
- J-GLOBAL: J10.683F
